Curated chemical-gene interactions, Comparative Toxicogenomics Database
Organism: Homo sapiens

The compound results in increased activity of protein:
- PPARG (PMID 31086981)

Compound: quizalofop-ethyl (MeSH C064835)
